# mmu-miR-24-3p

Organism: Mus musculus
Source: miRTarBase
Content: experimentally tested microRNA to target interactions; genes are those of the organism named

Repressed targets with strong evidence (17):
- Jph2 (junctophilin 2): Luciferase reporter assay (site GGGAACCUGAGCAUCUGAGCCU, GAUUUUGAGUGUGUCUGAGCCU); PMID 22891046
- Smad5 (SMAD family member 5): In situ hybridization, Luciferase reporter assay, Microarray, Northern blot, qRT-PCR (site TTGTTCAGCATTGTTTGCTGCTTTGGGCCA); PMID 19582816
- Mapk7 (mitogen-activated protein kinase 7): Luciferase reporter assay; PMID 27103442
- Hnf1a (HNF1 homeobox A): Luciferase reporter assay, qRT-PCR, Western blot (site  CACUGCCUGGAGGAUAUCUGAGCCU, CACAGGGACGACTTTATGACTCGGT); PMID 23761103
- Pou5f1 (POU domain, class 5, transcription factor 1): qRT-PCR, Luciferase reporter assay, Western blot (site ACUGUGA, UGAGCCA); PMID 25519956
- Wnt4 (WNT family member 4): Luciferase reporter assay (site CAACCAGGGCCTCCCCGAGCCT); PMID 35203213
- Bcl2l11 (BCL2 like 11): Immunohistochemistry, Luciferase reporter assay, qRT-PCR, Western blot (site ACCCUGCAGUGGGAACUGAGCCAGCUGA); PMID 21383058
- Neurod1 (neurogenic differentiation 1): Luciferase reporter assay, qRT-PCR, Western blot (site CUAUUCAUGUAAUAAAUCUGAGCCU, CTAAAGAACGAAAATTTGACTCGGT ); PMID 23761103
- Smad4 (SMAD family member 4): In situ hybridization, Luciferase reporter assay, Microarray, Northern blot, qRT-PCR (site ACTGTGCTCACGTGGCGCTGGGCCAG); qRT-PCR, Luciferase reporter assay, Western blot (site ACUGUGA); PMID 19582816, 25519956
- Mef2c (myocyte enhancer factor 2C): Western blot;qRT-PCR; PMID 18353861
- Oxt (oxytocin): ELISA, Luciferase reporter assay, qRT-PCR (site GCCTTCTCGGAGCGCTGAGCCC ); PMID 23682839
- Apba1 (amyloid beta precursor protein binding family A member 1): Western blot;qRT-PCR; PMID 18353861
- Myog (myogenin): Western blot;qRT-PCR; PMID 18353861
- B2m (beta-2 microglobulin): Luciferase reporter assay, Western blotting, Immunofluorescence, Flow cytometry, ELISA; PMID 31729180
- Tcf7 (transcription factor 7, T cell specific): Luciferase reporter assay (site UCCGUAAAAACUCUUUUUGAGCCAAACUUAACCCUGAGCCU, UCCGUAAAAACUCUUUUCCGUAAAAACUUAACCGACUCUGU); Luciferase reporter assay (site AGCCAAACTTAACCCTGAGCCT); PMID 26006243, 35203213
- Smad3 (SMAD family member 3): In situ hybridization, Luciferase reporter assay, Microarray, Northern blot, qRT-PCR (site CCTGGCTGCCTGTCACGCATGCTCTGAGTCAG); In situ hybridization, Luciferase reporter assay, Microarray, Northern blot, qRT-PCR, Other, Sequencing; PMID 19582816, 19536157
- Bbc3 (BCL2 binding component 3): Luciferase reporter assay (site CCCAGCCAUCUUCCCUGAGCAA, CCGUGAAGAGCAAAUGAGCCA); PMID 27797453

Weak evidence from HITS-CLIP, PMID 21258322 (52):
Pnoc, Dph7, Ccdc85b, Sgo2a, Armc2, H2-T24, Eif4g2, Snhg11, Saysd1, Pigv, Padi2, Zfp799, Itsn1, Cyld, Ggps1, Ikbkg, Psmb11, Gas2l3, Commd7, Nucleolin, Homez, Tmem69, Klhdc9, Sumf2, Trmt10a,
Smim17, Tnfsf10, Slc35d2, Vav1, Matcap1, Birc5, Mylip, B4galnt2, Zfp933, Gpalpp1, Cd300a, Nsrp1, Tmem278, Gm5113, Mrpl35, T2, Chrna1, Ly6g6d, Lrrc39, Xpo7, Nme7, Sfxn4, Sec23ip, Neu3, Actr10,
Tyr, Polr1e

Weak evidence from HITS-CLIP, PMID 23142080 (3):
- B3gnt5 (UDP-GlcNAc:betaGal beta-1,3-N-acetylglucosaminyltransferase 5)
- Frem3 (Fras1 related extracellular matrix protein 3)
- Pomk (protein-O-mannose kinase)

Weak evidence from HITS-CLIP, PMID 23597149 (1):
- Man1b1 (mannosidase, alpha, class 1B, member 1)

Weak evidence from HITS-CLIP, PMID 25083871 (4):
Tpmt, Slc9d1, Zfp113, Fam161b
